Organism: Rickettsia prowazekii (strain Madrid E)

Sub-pathway: CoA from (R)-pantothenate
Step 5 of 5: Dephospho-CoA kinase, gene coaE (RP731), UniProt Q9ZCK0, EC 2.7.1.24
  3'-dephospho-CoA + ATP = ADP + CoA + H(+) [RHEA:18245]
  Location: Cytoplasm
  Function: Catalyzes the phosphorylation of the 3'-hydroxyl group of dephosphocoenzyme A to form coenzyme A.
  Evidence for the pathway: by sequence model

Pathway: coenzyme A biosynthesis (cofactor biosynthesis) in Rickettsia prowazekii (strain Madrid E).
